MNXR167017: reaction in the MetaNetX namespace

Reaction: a 1,2-diacyl-sn-glycerol + N-acyl-4-hydroxy-15-methylhexadecasphinganine-1-phosphocholine = a 1,2-diacyl-sn-glycero-3-phosphocholine + an N-acyl-4-hydroxy-15-methylhexadecasphinganine
Not balanced or not checked.
Compounds:
- a 1,2-diacyl-sn-glycerol (MNXM1108364; chebi:17815), C5H6O5*2, charge 0, SMILES [*]C(=O)OC[C@H](CO)OC([*])=O
- N-acyl-4-hydroxy-15-methylhexadecasphinganine-1-phosphocholine (MNXM97256; chebi:70776), C23H48N2O7P*, charge 0, SMILES [*]C(=O)N[C@@H](COP(=O)([O-])OCC[N+](C)(C)C)[C@H](O)[C@H](O)CCCCCCCCCCC(C)C
- a 1,2-diacyl-sn-glycero-3-phosphocholine (MNXM1364390; chebi:57643), C10H18NO8P*2, charge 0, SMILES [*]C(=O)OC[C@H](COP(=O)([O-])OCC[N+](C)(C)C)OC([*])=O
- an N-acyl-4-hydroxy-15-methylhexadecasphinganine (MNXM97114; chebi:71234), C18H36NO4*, charge 0, SMILES [*]C(=O)N[C@@H](CO)[C@H](O)[C@H](O)CCCCCCCCCCC(C)C

The same reaction in each source database:
- Rhea 34835: an N-acyl-4-hydroxy-15-methylhexadecasphinganine + a 1,2-diacyl-sn-glycero-3-phosphocholine = N-acyl-4-hydroxy-15-methylhexadecasphinganine-1-phosphocholine + a 1,2-diacyl-sn-glycerol
